Left side:
- (18R)-hydroxy-(5Z,8Z,11Z,14Z,16E)-eicosapentaenoate [18(R)-HEPE(1−)]: CHEBI:90818; formula C20H29O3, charge -1; SMILES CC[C@@H](O)/C=C/C=C\C/C=C\C/C=C\C/C=C\CCCC(=O)[O-]
- O2 [dioxygen]: CHEBI:15379; formula O2, charge 0; SMILES O=O
Right side:
- (5,12,18R)-trihydroxy-(6Z,8E,10E,14Z,16E)-eicosapentaenoate [(6Z,8E,10E,14Z,16E,18R)-5,12,18-trihydroxyicosapentaenoate]: CHEBI:133822; formula C20H29O5, charge -1; SMILES CC[C@@H](O)/C=C/C=C\CC(O)/C=C/C=C/C=C\C(O)CCCC(=O)[O-]
Reaction SMILES (left to right): CC[C@@H](O)/C=C/C=C\C/C=C\C/C=C\C/C=C\CCCC(=O)[O-].O=O>>CC[C@@H](O)/C=C/C=C\CC(O)/C=C/C=C/C=C\C(O)CCCC(=O)[O-]
Status: approved, chemically balanced.

Literature: PMID:11192938

These participants make up RHEA:50868: (18R)-hydroxy-(5Z,8Z,11Z,14Z,16E)-eicosapentaenoate + O2 = (5,12,18R)-trihydroxy-(6Z,8E,10E,14Z,16E)-eicosapentaenoate
